Category: WNK lysine deficient protein kinases
Organism: Homo sapiens
Source: HGNC, mainclass

Members (4):
WNK1, WNK2, WNK3, WNK4